ATP citrate (pro-S)-lyase
KEGG ortholog K01648
Symbol: ACLY
EC: 2.3.3.8

Reactions catalysed:
* ATP + Citrate + CoA <=> ADP + Orthophosphate + Acetyl-CoA + Oxaloacetate (R00352)

Pathways:
* Citrate cycle (TCA cycle) (map00020)
* Carbon fixation pathways in prokaryotes (map00720)
* Metabolic pathways (map01100)
* Biosynthesis of secondary metabolites (map01110)
* Microbial metabolism in diverse environments (map01120)

Functional classification:
* KEGG Orthology (KO) > Brite Hierarchies > Protein families: signaling and cellular processes > Exosome
* Enzymes > 2. Transferases > 2.3  Acyltransferases > 2.3.3  Acyl groups converted into alkyl groups on transfer > 2.3.3.8  ATP citrate synthase
* Exosome > Exosomal proteins > Exosomal proteins of haemopoietic cells  (B-cell, T-cell, DC-cell, reticulocyte, and mast cell)
* Exosome > Exosomal proteins > Exosomal proteins of bladder cancer cells
* Exosome > Exosomal proteins > Exosomal proteins of melanoma cells

Genes in model organisms:
* Homo sapiens (human): ACLY
* Mus musculus (house mouse): Acly
* Drosophila melanogaster (fruit fly): ATPCL
* Caenorhabditis elegans (nematode): acly-2, acly-1
* Arabidopsis thaliana (thale cress): ACLA-3, ACLA-1, ACLA-2, ACLB-1, ACLB-2
* Rattus norvegicus (rat): Acly
* Danio rerio (zebrafish): aclya, aclyb
* Schizosaccharomyces pombe (fission yeast): acl1, acl2
* Oryza sativa japonica (Japanese rice): ACLB-1, ACLA-3, ACLA-2, 9272485

Cross-references:
* GO: 0003878

References:
* Elshourbagy NA et al. Cloning and expression of a human ATP-citrate lyase cDNA. Eur J Biochem 204:491-9 (1992) PMID:1371749
* Beckner ME et al. Identification of ATP citrate lyase as a positive regulator of glycolytic function in glioblastomas. Int J Cancer 126:2282-95 (2010) doi:10.1002/ijc.24918
